RDN25-1 (SGD:S000006484)
Organism: Saccharomyces cerevisiae S288C
Type: Gene Ontology causal activity model

Annotated activities:
- RDN25-1 acts in translational elongation [mutant phenotype: PMID 26824023]
- RDN25-1 acts in translational initiation [mutant phenotype: PMID 26824023]
- RDN25-1 acts in protein folding [direct assay: PMID 23673663]
- RDN25-1 acts in regulation of translational fidelity [mutant phenotype: PMID 8608449]
- RDN25-1 has structural constituent of ribosome [author statement supported by traceable reference: PMID 10690410]
Other statements:
- RDN25-1 (part of cytosolic large ribosomal subunit) [author statement supported by traceable reference: PMID 10690410]